Manganese (part 3 of 3)
Mus musculus, Comparative Toxicogenomics Database, MeSH D008345

- [manganese chloride results in increased abundance of Manganese] which affects lipid catabolic process, in Testis (PMID 32445656)
- [[manganese chloride results in increased abundance of Manganese] which affects lipid catabolic process] which results in increased abundance of Hydrogen Peroxide, in Testis (PMID 32445656)
- [manganese chloride results in increased abundance of Manganese] which results in increased lipid catabolic process, in Septal Nuclei, Neurons, Cell Line, Tumor (PMID 30738988)
- [manganese chloride results in increased abundance of Manganese] which affects locomotion involved in locomotory behavior (PMID 37598760)
- [manganese chloride results in increased abundance of Manganese] which results in decreased locomotion involved in locomotory behavior (PMID 34018660)
- IKBKB gene mutant form inhibits the reaction [[manganese chloride results in increased abundance of Manganese] promotes the reaction [1-Methyl-4-phenyl-1,2,3,6-tetrahydropyridine affects locomotory behavior]], in Brain (PMID 32692843)
- [manganese chloride results in increased abundance of Manganese] promotes the reaction [1-Methyl-4-phenyl-1,2,3,6-tetrahydropyridine affects locomotory behavior], in Brain (PMID 32692843)
- [manganese chloride results in increased abundance of Manganese] which results in decreased lysosomal lumen acidification, in Astrocytes, Cells, Cultured, Lysosomes (PMID 31690173)
- [manganese chloride results in increased abundance of Manganese] which results in decreased lysosome, in Astrocytes, Cells, Cultured, Lysosomes (PMID 31690173)
- [SLC30A10 protein results in increased manganese ion export across plasma membrane] which results in increased secretion of Manganese, in Hepatocytes, Bile Canaliculi (PMID 28860195)
- [[Cadmium Chloride results in increased abundance of Cadmium] which affects manganese ion homeostasis] which results in increased abundance of Manganese, in Lung (PMID 37022104)
- [CLN5 protein affects manganese ion homeostasis] which results in increased abundance of Manganese, in Cerebral Cortex (PMID 24804307)
- [CLN5 protein affects manganese ion homeostasis] which results in increased abundance of Manganese, in Olfactory Bulb (PMID 24804307)
- [CLN5 protein affects manganese ion homeostasis] which results in increased abundance of Manganese, in Spinal Cord (PMID 24804307)
- [Ethanol affects manganese ion homeostasis] which results in increased abundance of Manganese, in Blood (PMID 34590183)
- [Ethanol affects manganese ion homeostasis] which results in increased abundance of Manganese, in Liver (PMID 34590183)
- [Ethanol affects manganese ion homeostasis] which results in increased abundance of Manganese, in Brain (PMID 34590183)
- Polystyrenes inhibits the reaction [[[Cadmium Chloride results in increased abundance of Cadmium] which affects manganese ion homeostasis] which results in increased abundance of Manganese], in Lung (PMID 37022104)
- [PPT1 protein affects manganese ion homeostasis] which results in increased abundance of Manganese, in Cerebral Cortex (PMID 24804307)
- [PPT1 protein affects manganese ion homeostasis] which results in increased abundance of Manganese, in Cerebellum (PMID 24804307)
- [PPT1 protein affects manganese ion homeostasis] which results in increased abundance of Manganese, in Olfactory Bulb (PMID 24804307)
- [PPT1 protein affects manganese ion homeostasis] which results in increased abundance of Manganese, in Spinal Cord (PMID 24804307)
- [PRKN gene mutant form results in decreased manganese ion homeostasis] which results in increased abundance of Manganese, in Liver (PMID 29020610)
- [PRKN gene mutant form results in decreased manganese ion homeostasis] which results in increased abundance of Manganese, in Femur (PMID 29020610)
- [SLC30A10 gene mutant form results in decreased manganese ion homeostasis] which results in increased abundance of Manganese, in Liver (PMID 28860195)
- [SLC30A10 gene mutant form results in decreased manganese ion homeostasis] which results in increased abundance of Manganese, in Blood (PMID 28860195)
- [SLC30A10 gene mutant form results in decreased manganese ion homeostasis] which results in increased abundance of Manganese, in Brain (PMID 28860195)
- [SLC39A14 gene mutant form results in decreased manganese ion homeostasis] which results in decreased abundance of Manganese, in Blood (PMID 36152728)
- [SLC39A14 gene mutant form results in decreased manganese ion homeostasis] which results in decreased abundance of Manganese, in Brain (PMID 36152728)
- [SLC39A14 gene mutant form results in decreased manganese ion homeostasis] which results in increased abundance of Manganese, in Blood (PMID 28860195)
- [SLC39A14 gene mutant form results in decreased manganese ion homeostasis] which results in increased abundance of Manganese, in Brain (PMID 28860195)
- [3-(2-hydroxy-4-(1,1-dimethylheptyl)phenyl)-4-(3-hydroxypropyl)cyclohexanol results in decreased manganese ion transmembrane transport] which results in decreased uptake of Manganese, in HEK293 Cells (PMID 27681840)
- [anandamide results in decreased manganese ion transmembrane transport] which results in decreased uptake of Manganese, in HEK293 Cells (PMID 27681840)
- Manganese results in decreased memory (PMID 34058180)
- [manganese chloride results in increased abundance of Manganese] which affects microglial cell activation, in Microglia (PMID 34018660)
- [manganese chloride results in increased abundance of Manganese] which results in decreased mitophagy, in Astrocytes, Cells, Cultured, Mitochondria (PMID 31690173)
- [Copper co-treated with Lead co-treated with Cadmium co-treated with Zinc co-treated with Mercury co-treated with Chromium co-treated with Manganese co-treated with Nickel] affects mitotic cell cycle process, in Epidermis, Cell Line (PMID 28035397)
- [[Copper co-treated with Lead co-treated with Cadmium co-treated with Zinc co-treated with Mercury co-treated with Chromium co-treated with Manganese co-treated with Nickel] affects mitotic cell cycle process] which results in decreased mitotic G1 phase, in Epidermis, Cell Line (PMID 28035397)
- [[Copper co-treated with Lead co-treated with Cadmium co-treated with Zinc co-treated with Mercury co-treated with Chromium co-treated with Manganese co-treated with Nickel] affects mitotic cell cycle process] which results in decreased mitotic G2 phase, in Epidermis, Cell Line (PMID 28035397)
- [[Copper co-treated with Lead co-treated with Cadmium co-treated with Zinc co-treated with Mercury co-treated with Chromium co-treated with Manganese co-treated with Nickel] affects mitotic cell cycle process] which results in increased mitotic S phase, in Epidermis, Cell Line (PMID 28035397)
- Manganese affects mitotic cell cycle process, in Neural Stem Cells, Cells, Cultured (PMID 38563506)
- [Manganese affects mitotic cell cycle process] which affects mitotic S phase, in Neural Stem Cells, Cells, Cultured (PMID 38563506)
- [manganese chloride results in increased abundance of Manganese] which affects mitotic cell cycle process, in Spermatogonia, Cell Line (PMID 34822792)
- [[manganese chloride results in increased abundance of Manganese] which affects mitotic cell cycle process] which results in decreased mitotic S phase, in Spermatogonia, Cell Line (PMID 34822792)
- Melatonin affects the reaction [[Manganese affects mitotic cell cycle process] which affects mitotic S phase], in Neural Stem Cells, Cells, Cultured (PMID 38563506)
- NR4A2 protein affects the reaction [[Manganese affects mitotic cell cycle process] which affects mitotic S phase], in Neural Stem Cells, Cells, Cultured (PMID 38563506)
- NR4A2 protein affects the reaction [Melatonin affects the reaction [[Manganese affects mitotic cell cycle process] which affects mitotic S phase]], in Neural Stem Cells, Cells, Cultured (PMID 38563506)
- YTHDC2 protein inhibits the reaction [[[manganese chloride results in increased abundance of Manganese] which affects mitotic cell cycle process] which results in increased mitotic S phase], in Spermatogonia, Cell Line (PMID 34822792)
- Manganese results in decreased multicellular organismal locomotion, in Body Regions (PMID 29020610)
- Manganese results in decreased neurogenesis, in Hippocampus (PMID 25539664)
- IKBKB gene mutant form inhibits the reaction [[manganese chloride results in increased abundance of Manganese] promotes the reaction [1-Methyl-4-phenyl-1,2,3,6-tetrahydropyridine results in increased neuron apoptotic process]], in Neostriatum, Neurons (PMID 32692843)
- IKBKB gene mutant form inhibits the reaction [[manganese chloride results in increased abundance of Manganese] promotes the reaction [1-Methyl-4-phenyl-1,2,3,6-tetrahydropyridine results in increased neuron apoptotic process]], in Globus Pallidus, Neurons (PMID 32692843)
- [manganese chloride results in increased abundance of Manganese] promotes the reaction [1-Methyl-4-phenyl-1,2,3,6-tetrahydropyridine results in increased neuron apoptotic process], in Neostriatum, Neurons (PMID 32692843)
- [manganese chloride results in increased abundance of Manganese] promotes the reaction [1-Methyl-4-phenyl-1,2,3,6-tetrahydropyridine results in increased neuron apoptotic process], in Globus Pallidus, Neurons (PMID 32692843)
- [manganese chloride results in increased abundance of Manganese] which results in increased neuron apoptotic process, in Corpus Striatum, Neurons (PMID 34018660)
- Manganese results in increased positive regulation of cell death, in BALB 3T3 Cells (PMID 23499988)
- Manganese results in increased positive regulation of cellular metabolic process, in BALB 3T3 Cells (PMID 23499988)
- [manganese chloride results in increased abundance of Manganese] promotes the reaction [[1-Methyl-4-phenyl-1,2,3,6-tetrahydropyridine results in increased positive regulation of NF-kappaB transcription factor activity] which results in increased positive regulation of inflammatory response], in Brain, Astrocytes (PMID 32692843)
- Butyric Acid inhibits the reaction [Manganese results in decreased positive regulation of locomotion involved in locomotory behavior] (PMID 28610743)
- Manganese results in decreased positive regulation of locomotion involved in locomotory behavior (PMID 28610743)
- Valproic Acid inhibits the reaction [Manganese results in decreased positive regulation of locomotion involved in locomotory behavior] (PMID 28610743)
- Manganese results in decreased positive regulation of multicellular organism growth, in Body Regions (PMID 29020610)
- [[Particulate Matter results in increased abundance of Manganese] which results in increased positive regulation of reactive oxygen species biosynthetic process] which results in increased abundance of Reactive Oxygen Species, in RAW 264.7 Cells (PMID 32007923)
- [manganese chloride results in increased abundance of Manganese] which affects protein import into nucleus, in Astrocytes, Cells, Cultured, Cell Nucleus (PMID 31690173)
- [[manganese chloride results in increased abundance of Manganese] which affects protein import into nucleus] which results in decreased import of TFEB protein, in Astrocytes, Cells, Cultured, Cell Nucleus (PMID 31690173)
- [[[manganese chloride results in increased abundance of Manganese] which affects protein import into nucleus] which results in decreased import of TFEB protein] which results in decreased expression of ATP6V1H mRNA, in Astrocytes, Cells, Cultured, Cell Nucleus (PMID 31690173)
- [[[manganese chloride results in increased abundance of Manganese] which affects protein import into nucleus] which results in decreased import of TFEB protein] which results in decreased expression of LAMP1 mRNA, in Astrocytes, Cells, Cultured, Cell Nucleus (PMID 31690173)
- [[[manganese chloride results in increased abundance of Manganese] which affects protein import into nucleus] which results in decreased import of TFEB protein] which results in decreased expression of LAMP1 protein, in Astrocytes, Cells, Cultured, Cell Nucleus (PMID 31690173)
- [[[manganese chloride results in increased abundance of Manganese] which affects protein import into nucleus] which results in decreased import of TFEB protein] which results in decreased expression of MAP1LC3B mRNA, in Astrocytes, Cells, Cultured, Cell Nucleus (PMID 31690173)
- [[[manganese chloride results in increased abundance of Manganese] which affects protein import into nucleus] which results in decreased import of TFEB protein] which results in decreased expression of UVRAG mRNA, in Astrocytes, Cells, Cultured, Cell Nucleus (PMID 31690173)
- [[[manganese chloride results in increased abundance of Manganese] which affects protein import into nucleus] which results in decreased import of TFEB protein] which results in decreased expression of WIPI1 mRNA, in Astrocytes, Cells, Cultured, Cell Nucleus (PMID 31690173)
- [[[manganese chloride results in increased abundance of Manganese] which affects protein import into nucleus] which results in decreased import of TFEB protein] which results in decreased expression of WIPI1 protein, in Astrocytes, Cells, Cultured, Cell Nucleus (PMID 31690173)
- U 0126 inhibits the reaction [[[manganese chloride results in increased abundance of Manganese] which affects protein import into nucleus] which results in decreased import of TFEB protein], in Astrocytes, Cells, Cultured, Cell Nucleus (PMID 31690173)
- U 0126 inhibits the reaction [[[[manganese chloride results in increased abundance of Manganese] which affects protein import into nucleus] which results in decreased import of TFEB protein] which results in decreased expression of ATP6V1H mRNA], in Astrocytes, Cells, Cultured, Cell Nucleus (PMID 31690173)
- U 0126 inhibits the reaction [[[[manganese chloride results in increased abundance of Manganese] which affects protein import into nucleus] which results in decreased import of TFEB protein] which results in decreased expression of LAMP1 mRNA], in Astrocytes, Cells, Cultured, Cell Nucleus (PMID 31690173)
- U 0126 inhibits the reaction [[[[manganese chloride results in increased abundance of Manganese] which affects protein import into nucleus] which results in decreased import of TFEB protein] which results in decreased expression of LAMP1 protein], in Astrocytes, Cells, Cultured, Cell Nucleus (PMID 31690173)
- U 0126 inhibits the reaction [[[[manganese chloride results in increased abundance of Manganese] which affects protein import into nucleus] which results in decreased import of TFEB protein] which results in decreased expression of MAP1LC3B mRNA], in Astrocytes, Cells, Cultured, Cell Nucleus (PMID 31690173)
- U 0126 inhibits the reaction [[[[manganese chloride results in increased abundance of Manganese] which affects protein import into nucleus] which results in decreased import of TFEB protein] which results in decreased expression of UVRAG mRNA], in Astrocytes, Cells, Cultured, Cell Nucleus (PMID 31690173)
- U 0126 inhibits the reaction [[[[manganese chloride results in increased abundance of Manganese] which affects protein import into nucleus] which results in decreased import of TFEB protein] which results in decreased expression of WIPI1 mRNA], in Astrocytes, Cells, Cultured, Cell Nucleus (PMID 31690173)
- U 0126 inhibits the reaction [[[[manganese chloride results in increased abundance of Manganese] which affects protein import into nucleus] which results in decreased import of TFEB protein] which results in decreased expression of WIPI1 protein], in Astrocytes, Cells, Cultured, Cell Nucleus (PMID 31690173)
- [manganese chloride results in increased abundance of Manganese] which results in increased protein K63-linked ubiquitination, in Astrocytes, Cells, Cultured (PMID 31690173)
- [Ammonium Chloride co-treated with leupeptin] inhibits the reaction [[manganese chloride results in increased abundance of Manganese] which results in decreased protein lipidation], in Astrocytes, Cells, Cultured (PMID 31690173)
- [Ammonium Chloride co-treated with leupeptin] inhibits the reaction [[manganese chloride results in increased abundance of Manganese] which results in decreased protein lipidation], in Corpus Striatum (PMID 31690173)
- ATG7 protein affects the reaction [Sirolimus inhibits the reaction [[manganese chloride results in increased abundance of Manganese] which results in decreased protein lipidation]], in Astrocytes, Cells, Cultured (PMID 31690173)
- [manganese chloride results in increased abundance of Manganese] which results in decreased protein lipidation, in Astrocytes, Cells, Cultured (PMID 31690173)
- [manganese chloride results in increased abundance of Manganese] which results in decreased protein lipidation, in Corpus Striatum (PMID 31690173)
- Sirolimus inhibits the reaction [[manganese chloride results in increased abundance of Manganese] which results in decreased protein lipidation], in Corpus Striatum (PMID 31690173)
- Sirolimus inhibits the reaction [[manganese chloride results in increased abundance of Manganese] which results in decreased protein lipidation], in Astrocytes, Cells, Cultured (PMID 31690173)
- TFEB protein inhibits the reaction [[manganese chloride results in increased abundance of Manganese] which results in decreased protein lipidation], in Astrocytes, Cells, Cultured (PMID 31690173)
- Acetylcysteine inhibits the reaction [[manganese chloride results in increased abundance of Manganese] which results in increased protein oxidation], in Septal Nuclei, Neurons, Cell Line, Tumor (PMID 30738988)
- [manganese chloride results in increased abundance of Manganese] which results in increased protein oxidation, in Septal Nuclei, Neurons, Cell Line, Tumor (PMID 30738988)
- [manganese chloride results in increased abundance of Manganese] which results in decreased P-type sodium:potassium-exchanging transporter activity, in Cerebellum (PMID 37598760)
- [Copper co-treated with Lead co-treated with Cadmium co-treated with Zinc co-treated with Mercury co-treated with Chromium co-treated with Manganese co-treated with Nickel] affects reactive oxygen species metabolic process, in Epidermis, Cell Line (PMID 28035397)
- [[Copper co-treated with Lead co-treated with Cadmium co-treated with Zinc co-treated with Mercury co-treated with Chromium co-treated with Manganese co-treated with Nickel] affects reactive oxygen species metabolic process] which results in increased abundance of Reactive Oxygen Species, in Epidermis, Cell Line (PMID 28035397)
- ATG7 protein affects the reaction [Sirolimus inhibits the reaction [[manganese chloride results in increased abundance of Manganese] which affects regulation of mitochondrial membrane potential]], in Astrocytes, Cells, Cultured, Mitochondria (PMID 31690173)
- benzyloxycarbonylvalyl-alanyl-aspartyl fluoromethyl ketone inhibits the reaction [[manganese chloride results in increased abundance of Manganese] which affects regulation of mitochondrial membrane potential], in Cerebral Cortex, Neurons, Cells, Cultured, Mitochondrial Membranes (PMID 31676349)
- [manganese chloride results in increased abundance of Manganese] which affects regulation of mitochondrial membrane potential, in Cerebral Cortex, Neurons, Cells, Cultured, Mitochondrial Membranes (PMID 31676349)
- [manganese chloride results in increased abundance of Manganese] which affects regulation of mitochondrial membrane potential, in Astrocytes, Cells, Cultured, Mitochondria (PMID 31690173)
- Sirolimus inhibits the reaction [[manganese chloride results in increased abundance of Manganese] which affects regulation of mitochondrial membrane potential], in Astrocytes, Cells, Cultured, Mitochondria (PMID 31690173)
- [manganese chloride results in increased abundance of Manganese] which affects serotonin metabolic process, in Neostriatum (PMID 37598760)
- [[manganese chloride results in increased abundance of Manganese] which affects serotonin metabolic process] which results in decreased abundance of Serotonin, in Neostriatum (PMID 37598760)
- [manganese chloride results in increased abundance of Manganese] which affects spermatogenesis, in Testis (PMID 34822792)
- [manganese chloride results in increased abundance of Manganese] which results in decreased spermatogenesis, in Epididymis, Spermatozoa (PMID 32445656)
- YTHDC2 protein inhibits the reaction [[manganese chloride results in increased abundance of Manganese] which affects spermatogenesis], in Testis (PMID 34822792)
- [manganese chloride results in increased abundance of Manganese] which results in decreased sperm motility, in Spermatozoa (PMID 32445656)
- ATG7 protein affects the reaction [Sirolimus inhibits the reaction [[[manganese chloride results in increased abundance of Manganese] which affects superoxide anion generation] which results in increased abundance of Superoxides]], in Astrocytes, Cells, Cultured, Mitochondria (PMID 31690173)
- [manganese chloride results in increased abundance of Manganese] which affects superoxide anion generation, in Astrocytes, Cells, Cultured, Mitochondria (PMID 31690173)
- [[manganese chloride results in increased abundance of Manganese] which affects superoxide anion generation] which results in increased abundance of Superoxides, in Astrocytes, Cells, Cultured, Mitochondria (PMID 31690173)
- Sirolimus inhibits the reaction [[[manganese chloride results in increased abundance of Manganese] which affects superoxide anion generation] which results in increased abundance of Superoxides], in Astrocytes, Cells, Cultured, Mitochondria (PMID 31690173)
- [manganese chloride results in increased abundance of Manganese] which affects superoxide dismutase activity, in Seminal Vesicles (PMID 32445656)
- [manganese chloride results in increased abundance of Manganese] which results in increased superoxide dismutase activity, in Testis (PMID 32445656)
